Candidate Homo sapiens genes, from OCR of the figure and alias matching: GJB1, RELA, NFKB1, BBC3

Caption: Crosstalk between Connexin 32 and mitochondrial apoptotic signaling pathway in renal IR-induced AKI. In renal IR-induced AKI, Cx32 gap junction participated in cellular and renal damage by delivering ROS and activating NF-κB/p53/PUMA-mediated mitochondrial apoptotic signaling pathway. In the absence of Cx32, ROS production and accumulation are alleviated, which ameliorate p65 phosphorylation and p53/PUMA-induced cellular apoptosis and renal damage. Note: ①Step 1: renal IR causes the generation of ROS. ②Step 2: ROS is transmitted through GJ composed of Cx32. ③Step 3: ROS activates the NF-κB and causes p65 nuclear translocation. ④Step 4: p65 regulates the activation of p53 and its downstream targets, including PUMA. ⑤Step 5: activation of p53/PUMA induces mitochondrial apoptotic signaling pathway. ⑥Step 6: mitochondrial apoptosis occurs and gives rise to more ROS. ⑦Step 7: ROS is transmitted through GJ composed of Cx32 to another neighboring cell. Color images are available online.
Paper: Crosstalk Between Connexin32 and Mitochondrial Apoptotic Signaling Pathway Plays a Pivotal Role in Renal Ischemia Reperfusion-Induced Acute Kidney Injury. Chaojin Chen, et al. Antioxid Redox Signal. 2019 Apr 20;30(12):1521-1538. PMC7364332, F9
Pathway figure: Crosstalk Between Connexin32 and Mitochondrial Apoptotic Signaling Pathway Plays a Pivotal Role in Renal Ischemia Reperfusion-Induced Acute Kidney Injury
